Ortholog: two-component system, OmpR family, sensor histidine kinase CiaH
KEGG ortholog K14982
Symbol: ciaH
EC: 2.7.13.3

[Pathways]
- Two-component system (map02020)
- Quorum sensing (map02024)

[Functional classification]
- KEGG Orthology (KO) > Brite Hierarchies > Protein families: metabolism > Protein kinases
- KEGG Orthology (KO) > Brite Hierarchies > Protein families: signaling and cellular processes > Two-component system
- Enzymes > 2. Transferases > 2.7  Transferring phosphorus-containing groups > 2.7.13  Protein-histidine kinases > 2.7.13.3  histidine kinase
- Protein kinases > Histidine kinases > OmpR family
- Two-component system > OmpR family > CiaH-CiaR

[Cross-references]
- COG: COG0642
- GO: 0000155

[References]
- Wu C et al. Regulation of ciaXRH operon expression and identification of the CiaR regulon in Streptococcus mutans. J Bacteriol 192:4669-79 (2010) doi:10.1128/JB.00556-10
- Halfmann A et al. Identification of the genes directly controlled by the response regulator CiaR in Streptococcus pneumoniae: five out of 15 promoters drive expression of small non-coding RNAs. Mol Microbiol 66:110-26 (2007) doi:10.1111/j.1365-2958.2007.05900.x
